Lipoprotein biosynthesis (diacylglyceryl transfer) in Prochlorococcus marinus (strain NATL1A)

Class: Protein modification

Member: Phosphatidylglycerol--prolipoprotein diacylglyceryl transferase, gene lgt (NATL1_05151), UniProt A2C0R7, EC 2.5.1.145
  L-cysteinyl-[prolipoprotein] + a 1,2-diacyl-sn-glycero-3-phospho-(1'-sn-glycerol) = an S-1,2-diacyl-sn-glyceryl-L-cysteinyl-[prolipoprotein] + sn-glycerol 1-phosphate + H(+) [RHEA:56712]
  Location: Cell inner membrane; Multi-pass membrane protein
  Function: Catalyzes the transfer of the diacylglyceryl group from phosphatidylglycerol to the sulfhydryl group of the N-terminal cysteine of a prolipoprotein, the first step in the formation of mature lipoproteins.
  Evidence for the pathway: by sequence model
